Cell Envelope Biosynthesis in Dehalococcoides
Subsystem of Islam2010_Dehalococcoides_Metabolism (BioModels MODEL1011080003), a genome-scale metabolic model of Dehalococcoides. It holds 9 reactions and 14 genes.

1. glucosamine 1 phosphate N acetyltransferase, EC 2.3.1.157
   Acetyl CoA + D Glucosamine 1 phosphate => N Acetyl D glucosamine 1 phosphate + CoA + H  (cytosol)
   Genes: 121 or 122

2. UDP N acetylglucosamine diphosphorylase, EC 2.7.7.23
   N Acetyl D glucosamine 1 phosphate + H + UTP => Diphosphate + UDP N acetyl D glucosamine  (cytosol)
   Genes: 121 or 122

3. UDP N acetylglucosamine 1 carboxyvinyltransferase, EC 2.5.1.7
   Phosphoenolpyruvate + UDP N acetyl D glucosamine => Phosphate + UDP N acetyl 3 O 1 carboxyvinyl D glucosamine  (cytosol)
   Genes: 312

4. UDP N acetylenolpyruvoylglucosamine reductase, EC 1.1.1.158
   H + Nicotinamide adenine dinucleotide phosphate reduced + UDP N acetyl 3 O 1 carboxyvinyl D glucosamine => NADP+ + UDP N acetylmuramate  (cytosol)
   Genes: 154

5. glutamine fructose 6 phosphate transaminase, EC 2.6.1.16
   D Fructose 6 phosphate + L Glutamine => D Glucosamine 6 phosphate + L Glutamate  (cytosol)
   Genes: 123

6. phosphoglucosamine mutase, EC 5.4.2.10
   D Glucosamine 1 phosphate <=> D Glucosamine 6 phosphate  (cytosol)
   Genes: 120 or 114

7. glucose 1 phosphate adenylyltransferase, EC 2.7.7.27
   ATP + D Glucose 1 phosphate + H => ADPglucose + Diphosphate  (cytosol)
   Genes: 215 or 89 or 322 or 481

8. glycogen synthase ADPGlc, EC 2.4.1.21
   ADPglucose => ADP + glycogen + H  (cytosol)
   Genes: 280 or 284

9. Lipid A disaccaride synthase, EC 2.4.1.182
   2 3 Bis 3 hydroxytetradecanoyl beta D glucosaminyl 1 phosphate + UDP 2 3 bis 3 hydroxytetradecanoyl glucosamine => H + Lipid A Disaccharide + UDP  (cytosol)
   Genes: 176

Genes: 121, 122, 123, 280, 284, 215, 89, 322, 481, 176, 120, 114, 312, 154